MNXR193544: reaction in the MetaNetX namespace

Reaction: GDP (MNXM1103285) + alpha-L-Fuc-(1->3)-alpha-D-GalNAc-(1->6)-alpha-D-Man-(1->3)-alpha-L-Fuc-(1->3)-alpha-D-GalNAc-PP-Und (MNXM1132612) + H(+) (MNXM1) = alpha-D-GalNAc-(1->6)-alpha-D-Man-(1->3)-alpha-L-Fuc-(1->3)-alpha-D-GalNAc-PP-Und (MNXM1132611) + GDP-beta-L-fucose (MNXM1364176)
Mass and charge balanced.
EC numbers: 2.4.1

The same reaction in each source database:
- MetaCyc RXN-21935: GDP-beta-L-fucose + alpha-D-GalNAc-(1->6)-alpha-D-Man-(1->3)-alpha-L-Fuc-(1->3)-alpha-D-GalNAc-PP-Und => GDP + alpha-L-Fuc-(1->3)-alpha-D-GalNAc-(1->6)-alpha-D-Man-(1->3)-alpha-L-Fuc-(1->3)-alpha-D-GalNAc-PP-Und + H+
